The Integral membrane Glycosyltransferase family 39 (GT39) Family (TC 9.B.142) (part 1 of 2)

Transporter Classification Database family. Class 9: Incompletely Characterized Transport Systems; subclass 9.B: Putative transport proteins. Superfamily: Glycosyl/Acyl Transferase (GAT) Superfamily. 148 transport systems.

9.B.142.1.1  Putative transport protein of 503aas and 9 TMSs
Example: Putative transporter of Pyrococcus abyssi (Q9UZC2) [Archaea]
Protein: Q9UZC2 - Transmembrane transport protein - Pyrococcus abyssi (strain GE5 / Orsay) - 9 TMS

9.B.142.1.2  YYY membrane protein of 616aas and 15 TMSs
Example: YYY protein of Ferroglobus placidus (D3S2C5) [Archaea]
Protein: D3S2C5 - YYY membrane protein - Ferroglobus placidus (strain DSM 10642 / AEDII12DO) - 15 TMS

9.B.142.2.1  Glycosyl transferase family 39 protein of 546aas and 13 TMSs
Example: GT39 family member of Acidithiobacillus caldus (C6NTX4) [γ-Proteobacteria]
Protein: C6NTX4 - Glycosyl transferase family 39 - Acidithiobacillus caldus ATCC 51756 - 13 TMS

9.B.142.2.2  Putative undecaprenyl phosphate-alpha-4-amino-4-deoxy-L-arabinose arabinosyl transferase, ArnT
Example: ArnT of Enterobacter cloacae [Proteobacteria]
Protein: G8LJX5 - Undecaprenyl phosphate-alpha-4-amino-4-deoxy-L-arabinose arabinosyl transferase - Enterobacter cloacae EcWSU1 - 13 TMS - Cell membrane / Multi-pass membrane protein

9.B.142.2.3  Glycosyl transferase family PMT
Example: Glycosyl transferase of Zobellia galactivorans [Bacterioidetes]
Protein: G0LCP3 - Glycosyltransferase, family GT83 - Zobellia galactanivorans (strain DSM 12802 / CIP 106680 / NCIMB 13871 / Dsij) - 13 TMS

9.B.142.2.4  Putative glycosyltransferase
Example: Putative glycosyltransferase of Hydrogenobacter thermophilus [Bacteria]
Protein: D3DIW3 - Glycosyl transferase family 39 - Hydrogenobacter thermophilus (strain DSM 6534 / IAM 12695 / TK-6) - 9 TMS

9.B.142.2.5  Putative glycosyltransferase with 13 TMSs in a 1 + 6 + 6 TMS topology
Example: Putative glycosyltransferase of Gordonia rhizosphera [Firmicutes]
Protein: K6W5C2 - Putative glycosyltransferase - Gordonia rhizosphera NBRC 16068 - 13 TMS

9.B.142.2.6  Glycosyl transferase family 39; 4-amino 4-deoxy L-arabinose transferase; Dolichyl phosphate-mannose:protein mannosyl transferase; PMT family; Pfam13231. 528 aas and 13 TMSs
Example: PMT family protein of Solitalea (Flexibacter) canadensis (UPI0003424A3D or YP_0080090676) [Bacteroidetes]
Protein: H8KSM2 - PMT family glycosyltransferase, 4-amino-4-deoxy-L-arabinose transferase - Solitalea canadensis (strain ATCC 29591 / DSM 3403 / NBRC 15130 / NCIMB 12057 / USAM 9D) - 13 TMS

9.B.142.2.7  Uncharacterized protein of 446 aas.
Example: Wzy of Francisella tularensis [Proteobacteria]
Protein: A7JBB4 - Putative uncharacterized protein - Francisella tularensis subsp. tularensis FSC033 - 11 TMS

9.B.142.2.8  Polymyxin resistance protein of 448 aas and 13 TMSs, ArnT. ArnT catalyzes incorporation of 4-amino-4-deoxy-l-arabinose (l-Ara4N) into the lipid A moiety of lipopolysaccharide (LPS) and is required for transport of LPS to the outer membrane (Tavares-Carreón et al. 2015). ArnT has a 13 TMS topology of key amino acids that contribute to its enzymatic function have been identified (Tavares-Carreón et al. 2015). In response to polymyxin exposure, differentially expressed genes in Acinetobacter baumannii have been identified (Li et al. 2020).
Example: ArnT of Burkholderia cenocepacia [Proteobacteria]
Substrates: lipopolysaccharide, 4-amino-4-deoxy-L-arabinose
Protein: V5BTU4 - Polymyxin resistance protein ArnT, undecaprenyl phosphate-alpha-L-Ara4N transferase - Burkholderia cenocepacia KC-01 - 13 TMS

9.B.142.2.9  Undecaprenyl phosphate-alpha-4-amino-4-deoxy-L-arabinose arabinosyl transferase, ArnT, of 550 aas and 13 TMSs. This modification of LPS is critical for enabling bacteria to resist killing by antimicrobial peptides (Tavares-Carreón et al. 2015).
Example: ArnT of E. coli
Substrates: arabinose
Protein: p76473

9.B.142.2.10  4-Amino-4-deoxy-L-arabinose transferase, ArnT of the glycosyltransferase PMT family. The structure has been illucidated and the mechanism proposed (VI Petrou et al., Science, vol 351, pg 608, 2016).
Example: ArnT of Cupriavidus metallidurans (Ralstonia metallidurans)
Protein: Q1llf9 - Cupriavidus metallidurans

9.B.142.2.11  Uncharacterized protein of 807 aas and 17 TMSs in a 1 + 6 + 6 + 4 arrangement.
Example: UP of Oscillochloris trichoides
Protein: E1ICX7 - Uncharacterized protein - Oscillochloris trichoides DG-6 - 17 TMS

9.B.142.2.12  Uncharacterized glycosyl transferase family 39 of 581 aas and 11 TMSs.
Example: UP of Candidatus Wolfebacteria bacterium
Protein: AKM78186.1 - hypothetical protein UX70_C0001G0464 - Candidatus Wolfebacteria bacterium GW2011_GWB1_47_1 - 11 TMS

9.B.142.2.13  Glycosyl transferase of 537 aas and 13 TMSs in a 1 + 6 + 6 arrangement.
Example: GT of Mastigocladopsis repens
Protein: WP_017314285.1 - glycosyl transferase - Mastigocladopsis repens - 13 TMS

9.B.142.2.14  Uncharacterized protein of 565 aas and 13 TMSs
Example: UP of Fibrella aestuarina
Protein: WP_015334255.1 - hypothetical protein - Fibrella aestuarina - 13 TMS

9.B.142.2.15  Uncharacterized protein of 485 aas
Example: UP of Candidatus Magnetobacterium casensis
Protein: WP_040335479.1 - hypothetical protein - Candidatus Magnetobacterium casensis - 12 TMS

9.B.142.2.16  Uncharacterized protein of 563 aas and 11 - 12 TMSs
Example: UP of Candidatus Peribacter riflensis
Protein: ALM10269.1 - hypothetical protein PeribacterA2_0908 - Candidatus Peribacter riflensis - 11 TMS

9.B.142.2.17  Phospholipid carrier-dependent glycosyltransferase of 608 aas and 12 TM
Example: GT of Halostagnicola kamekurae
Protein: WP_092906595.1 - phospholipid carrier-dependent glycosyltransferase - Halostagnicola kamekurae - 12 TMS

9.B.142.2.18  Uncharacterized protein of 459 aas and 11 TMSs
Example: UP of Candidatus Amesbacteria bacterium
Protein: OGD09777.1 - hypothetical protein A2397_01785 - Candidatus Amesbacteria bacterium RIFOXYB1_FULL_44_23 - 11 TMS

9.B.142.2.19  Uncharacterized protein of 448 aas and 13 TMSs.
Example: UP of Candidatus Saccharibacteria bacterium
Protein: akm80364

9.B.142.2.20  Glycosyltransferase family 39 protein of 517 aas with 9 TMSs in a 1 + 2 + 2 + 4 TMS arrangement with a C-terminal 150 aa hydrophilic domain.
Example: Glycosyl transferase of candidate division KSB1 bacterium (aquatic metagenome)
Protein: MBL7095498.1 - glycosyltransferase family 39 protein - candidate division KSB1 bacterium - 11 TMS

9.B.142.3.1  Membrane-bound dolichyl-phosphomannose mannosyltransferase of 814aas and 11-14 TMSs
Example: Mannosyltransferase of Thermococcus sibiricus (C6A142) [Archaea]
Protein: C6A142 - Putative membrane-bound dolichyl-phosphate-mannose-protein mannosyltransferase - Thermococcus sibiricus (strain MM 739 / DSM 12597) - 11 TMS

9.B.142.3.2  Putative glycosyltransferase
Example: Putative glycosyltransferase of Pyrococcus horikoshii [Archaea]
Protein: aglB2 (O58981) - Dolichyl-phosphooligosaccharide-protein glycotransferase 2 - Pyrococcus horikoshii (strain ATCC 700860 / DSM 12428 / JCM 9974 / NBRC 100139 / OT-3) - 17 TMS

9.B.142.3.3  Putative glycosyltransferase with a topology of 13 TMSs
Example: Putative glycosyltransferase of Trichoplax adhaerens (reptans) [Animals]
Protein: TRIADDRAFT_36216 (B3S136) - Putative uncharacterized protein - Trichoplax adhaerens - 13 TMS

9.B.142.3.4  Glycosyltransferase
Example: Glycosyltransferase of Homo sapiens [Animals]
Protein: STT3A (B4DJ24) - Dolichyl-diphosphooligosaccharide--protein glycosyltransferase subunit STT3A - Homo sapiens (Human) - 12 TMS

9.B.142.3.5  Glycosyltransferase family 66
Example: Glycosyltransferase of Hypocrea atroviridis [Fungi]
Protein: G9P430 - Glycosyltransferase family 66 protein - Hypocrea atroviridis (strain ATCC 20476 / IMI 206040) - 13 TMS

9.B.142.3.6  Putative glycosyltransferase
Example: Putative glycosyltransferase of Methanococcus marpaludis [Archaea]
Protein: A4FWA0 - Oligosaccharyl transferase, STT3 subunit - Methanococcus maripaludis (strain C5 / ATCC BAA-1333) - 13 TMS

9.B.142.3.7  Putative glycosyltransferase
Example: Putative glycosyltransferase of Clostridium botulinum [Firmicutes]
Protein: B2TJM5 - Putative membrane protein - Clostridium botulinum (strain Eklund 17B / Type B) - 10 TMS

9.B.142.3.8  Uncharacterized protein of 522 aas
Example: UP of Gemella haemolysans [Firmicutes]
Protein: C5NXQ6 - Uncharacterized protein - Gemella haemolysans ATCC 10379 - 12 TMS

9.B.142.3.9  The WlaF protein of 713 aas
Example: WlaF of Campylobacter jejuni [Proteobacteria]
Protein: O86154 - WlaF protein - Campylobacter jejuni - 13 TMS

9.B.142.3.10  Uncharacterized protein of 472 aas and 11 TMSs.
Example: UP of Synechocystis sp PCC 6803 [Cyanobacteria]
Protein: P73520 - Sll1352 protein - Synechocystis sp. (strain PCC 6803 / Kazusa) - 11 TMS

9.B.142.3.11  Undecaprenyl-diphosphooligosaccharide--protein glycotransferase, PglB. Oligosaccharyltransferase that catalyzes the transfer of a preassembled heptasaccharide from a lipid donor to an asparagine residue in nascent polypeptide chains, affording a beta-linked glycan to the asparagine side chain of target proteins. The x-ray structure is known (Lizak et al. 2011).
Example: PglB of Campylobacter lari
Substrates: heptasaccharide
Protein: pglB (B9KDD4) - Undecaprenyl-diphosphooligosaccharide--protein glycotransferase - Campylobacter lari (strain RM2100 / D67 / ATCC BAA-1060) - 11 TMS - Cell inner membrane / Multi-pass membrane protein
Structures: 3RCE, 5OGL, 6GXC

9.B.142.3.12  Uncharacterized glycosyltransferase of 572 aas and 12 TMSs.
Example: UP of Candidatus Beckwithbacteria bacterium
Protein: AKM79400.1 - hypothetical protein UY43_C0001G0683 - Candidatus Beckwithbacteria bacterium GW2011_GWC1_49_16 - 12 TMS

9.B.142.3.13  Mannosyl transferase of 739 aas, PMT_2.
Example: PMT_2 of Methanosaeta harundinacea
Protein: WP_014586644 - WP_014586644.1 peptide transporter - Methanosaeta harundinacea - 13 TMS

9.B.142.3.14  The glycosyltransferase complex consisting of 8 subunits, all integral membrane proteins. The high resolution 3-dimensional structure has been elucidated (Wild et al. 2018). The catalytic subunit is the STT3 protein of 718 aas and 13 TMSs. The other subunits have 1 - 6 TMSs. The function of the complex is glycosylation of newly synthesized proteins on Asn with Glc3Man9 GlcNac2.
Example: Glycosyltransferase complex of Saccharomyces cerevisiae STT3, P39007, 718 aas amd 13 TMSs - the catalytic subunit OST1 (Ribophorin I), P41543, 476 aas and 2 TMSs, N- and C-terminal OST2 (Dad1), P46964, 130 aas and 3 C-terminal TMSs OST3 (Tusc3), P48439, 350 aas and 6 TMSs in a 2 + 2 +2 arrangement; this protein is a member of the MagT1 family (TC# 1.A.76) OST4, Q99380, 36 aas and 1 TMS OST5, (TMEM258), Q92316, 86 aas and 2 TMSs WBP1 (Ost48), P33767, 430 aas and 2 TMSs, one N-terminal, and one C-terminal SWP1 (Ribophorin II), Q02795, 286 aas and 4 TMSs, in a 1 (N-terminal) and 3 (C-terminal) arrangement
Proteins: STT3 (P39007) - Dolichyl-diphosphooligosaccharide--protein glycosyltransferase subunit STT3 - Saccharomyces cerevisiae (strain ATCC 204508 / S288c) (Baker's yeast) - 13 TMS - Endoplasmic reticulum membrane / Multi-pass membrane protein; OST1 (P41543) - Dolichyl-diphosphooligosaccharide--protein glycosyltransferase subunit 1 - Saccharomyces cerevisiae (strain ATCC 204508 / S288c) (Baker's yeast) - 2 TMS - Endoplasmic reticulum membrane / Single-pass type I membrane protein; OST2 (P46964) - Dolichyl-diphosphooligosaccharide--protein glycosyltransferase subunit OST2 - Saccharomyces cerevisiae (strain ATCC 204508 / S288c) (Baker's yeast) - 3 TMS; OST3 (P48439) - Dolichyl-diphosphooligosaccharide--protein glycosyltransferase subunit 3 - Saccharomyces cerevisiae (strain ATCC 204508 / S288c) (Baker's yeast) - 6 TMS - Endoplasmic reticulum membrane / Multi-pass membrane protein; OST4 (Q99380) - Dolichyl-diphosphooligosaccharide--protein glycosyltransferase subunit OST4 - Saccharomyces cerevisiae (strain ATCC 204508 / S288c) (Baker's yeast) - 1 TMS; OST5 (Q92316) - Dolichyl-diphosphooligosaccharide--protein glycosyltransferase subunit OST5 - Saccharomyces cerevisiae (strain ATCC 204508 / S288c) (Baker's yeast) - 2 TMS; WBP1 (P33767) - Dolichyl-diphosphooligosaccharide--protein glycosyltransferase subunit WBP1 - Saccharomyces cerevisiae (strain ATCC 204508 / S288c) (Baker's yeast) - 2 TMS - Endoplasmic reticulum membrane / Single-pass type I membrane protein; SWP1 (Q02795) - Dolichyl-diphosphooligosaccharide--protein glycosyltransferase subunit SWP1 - Saccharomyces cerevisiae (strain ATCC 204508 / S288c) (Baker's yeast) - 4 TMS - Endoplasmic reticulum membrane / Multi-pass membrane protein
Structures: 6C26, 6EZN, 2LGZ, 1RKL

9.B.142.3.15  Dolichyl-phosphooligosaccharide-protein glycotransferase, AglB of 1054 aas and 15 TMSs. This protein is involved in the pathway S-layer biogenesis (Abu-Qarn et al. 2007). AglB exhibits substrate promiscuity, being capable of processing a variety of lipid-linked glycans (Cohen-Rosenzweig et al. 2014).
Example: AglB of Haloferax volcanii (Halobacterium volcanii)
Protein: aglB (D4GYH4) - Dolichyl-monophosphooligosaccharide--protein glycotransferase AglB - Haloferax volcanii (strain ATCC 29605 / DSM 3757 / JCM 8879 / NBRC 14742 / NCIMB 2012 / VKM B-1768 / DS2) (Halobacterium volcanii) - 15 TMS - Cell membrane / Multi-pass membrane protein

9.B.142.3.16  Putative glycosyl transferase of 604 aas and 13 TMSs.
Example: GT of Chloroflexi bacterium
Protein: RLC95266.1 - hypothetical protein DRI39_00535 - Chloroflexi bacterium - 13 TMS

9.B.142.3.17  OSTA/B (OST-A/OST-B) complex of 11 subunits. Most subunits are shared by both complexes except that OSTA has STT3A while OSTB has STT3B, and OSTA has DC2 while OSTB has two parologous Mg2+ porter proteins, MAGT1 (TC# 1.A.76.1) and TUSC3 (TC# 1.A.76.2). The oligosaccharyl transferase (OST) complex catalyzes the initial transfer of a defined glycan (Glc3Man9GlcNAc2 in eukaryotes) from the lipid carrier dolichol-pyrophosphate to an asparagine residue within an Asn-X-Ser/Thr consensus motif in nascent polypeptide chains, the first step in protein N-glycosylation. N-Glycosylation occurs cotranslationally, and the complex associates with the Sec61 complex at the channel-forming translocon complex that mediates protein translocation across the endoplasmic reticulum (ER) membrane. Ribophorin I associates with a subset of membrane proteins after their integration at the Sec61 translocon (Wilson et al. 2005). All subunits are required for maximal enzyme activity. The SST3 subunit contains the active site and the acceptor peptide and donor lipid-linked oligosaccharide (LLO) binding pockets. STT3A is present in the majority of OST complexes and mediates cotranslational N-glycosylation of most sites on target proteins, while STT3B-containing complexes are required for efficient post-translational glycosylation and mediate glycosylation of sites that have been skipped by STT3A (Ruiz-Canada et al. 2009). High-resolution cryo-EM structures of human OST-A and OST-B have been described (Ramírez et al. 2019). Although the two complexes have similar overall architectures, structural differences in the catalytic subunits, STT3A and STT3B, facilitate contacts to distinct OST subunits, DC2 in OST-A and MAGT1 in OST-B. In OST-A, interactions with TMEM258 and STT3A allow ribophorin-I to form a four-helix bundle that can bind to a translating ribosome, whereas the equivalent region is disordered in OST-B. An acceptor peptide and dolichylphosphate are bound to STT3B, but only dolichylphosphate is bound in STT3A, suggesting distinct affinities of the two OST complexes for protein substrates (Ramírez et al. 2019).
Example: The oligosaccharyl transferase (OST) complex of Homo sapiens STT3A, 705 aas and 13 TMSs; P46977 STT3B (SIMP)13 TMSs in a 1 + 8 +3 + 1 TMS arrangement; Q8TCJ2 Ribophorin-I, RPN1, 607 aas and 4 TMSs in a 1 (N-terminus) + 3 TMS (C-terminus) arrangement; P04843 Ribophorin-2, RPN2, 631 aas and 2 or 3 TMSs; P04844 OST48 (DDOST), 456 aas and 2 TMSs, one N-terminal and one C-terminal, P39656 TMEM258, 79 aas and 2 TMSs; P61165 DAD1, 113 aas and 3 TMSs; P61803 OST4, 37 aas and 1 TMS; P0C6T2 DC2 or OSTC, an adaptor that mediates association with Sec61 for Ost-A MAGT1, 335 aas and 5 TMSs in a 1 + 2 + 2 TMS arrangement; Q9H0U3 TUSC3, 348 AAS and 5 TMSs in a 1 + 2 + 2 TMS arrangement; Q13454
Proteins: STT3A (P46977) - Dolichyl-diphosphooligosaccharide--protein glycosyltransferase subunit STT3A - Homo sapiens (Human) - 13 TMS; STT3B (Q8TCJ2) - Dolichyl-diphosphooligosaccharide--protein glycosyltransferase subunit STT3B - Homo sapiens (Human) - 13 TMS; RPN1 (P04843) - Dolichyl-diphosphooligosaccharide--protein glycosyltransferase subunit 1 - Homo sapiens (Human) - 2 TMS; RPN2 (P04844) - Dolichyl-diphosphooligosaccharide--protein glycosyltransferase subunit 2 - Homo sapiens (Human) - 3 TMS; DDOST (P39656) - Dolichyl-diphosphooligosaccharide--protein glycosyltransferase 48 kDa subunit - Homo sapiens (Human) - 2 TMS; TMEM258 (P61165) - Dolichyl-diphosphooligosaccharide--protein glycosyltransferase subunit TMEM258 - Homo sapiens (Human) - 2 TMS; DAD1 (P61803) - Dolichyl-diphosphooligosaccharide--protein glycosyltransferase subunit DAD1 - Homo sapiens (Human) - 3 TMS; OST4 (P0C6T2) - Dolichyl-diphosphooligosaccharide--protein glycosyltransferase subunit 4 - Homo sapiens (Human) - 1 TMS; OSTC (Q9NRP0) - Oligosaccharyltransferase complex subunit OSTC - Homo sapiens (Human) - 3 TMS - Endoplasmic reticulum; MAGT1 (Q9H0U3) - Dolichyl-diphosphooligosaccharide--protein glycosyltransferase subunit MAGT1 - Homo sapiens (Human) - 5 TMS - Endoplasmic reticulum membrane / Multi-pass membrane protein; TUSC3 (Q13454) - Dolichyl-diphosphooligosaccharide--protein glycosyltransferase subunit TUSC3 - Homo sapiens (Human) - 5 TMS - Endoplasmic reticulum membrane / Multi-pass membrane protein
Structures: 4M8G, 4M90, 4M91, 4M92, 6S7O, 6S7T, 2LAT
OMIM: 300715, 300716, 601385, 611093
PMIDs: 15804357, 12975309, 14702039, 16303743, 11230166, 15164054, 15489334, 12887896, 18455129, 8661104, 18452889
Pfam: PF04756, PF00085

9.B.142.3.18  Uncharacterized proteini of 747 aas and 19 TMSs. It is possibly related to 9.B.14.
Example: Archaea Candidatus Lokiarchaeota UP of Lokiarchaeum sp GC14-75
Protein: KKK44716 - KKK44716.1 hypothetical protein Lokiarch_16060 - Lokiarchaeum sp. GC14_75 - 19 TMS

9.B.142.4.1  Putative glycosyltransferase
Example: Putative glycosyltransferase of Nostoc azollae [Cyanobacteria]
Protein: D7DWK6 - Membrane protein-like protein - Nostoc azollae (strain 0708) - 11 TMS

9.B.142.4.2  Putative glycosyltransferase
Example: Putative glycosyltransferase of Arthrospira maxima (platensis) [Cyanobacteria]
Protein: B5VXH7 - Uncharacterized protein - Arthrospira maxima CS-328 - 10 TMS

9.B.142.4.3  Uncharacterized protein of 493 aas and 11 TMSs
Example: UP of Leptospira interrogans [Spirochaetes]
Protein: Q8F4R2 - Putative uncharacterized protein - Leptospira interrogans serogroup Icterohaemorrhagiae serovar Lai (strain 56601) - 11 TMS

9.B.142.4.4  Uncharacterized protein of 825 aas and 11 TMSs
Example: UP of Lyngbya aestuarii [Cyanobacteria]
Protein: A0YQV7 - Uncharacterized protein - Lyngbya sp. (strain PCC 8106) - 11 TMS

9.B.142.4.5  Glycosyl tranferase family 39 protein of 510 aas and 11 TMSs in a 1 + 6 + 4 TMS arrangement.
Example: Glycosyl transferase of Methanoregula boonei [Euryarchaea]
Protein: A7IB54 - Glycosyl transferase, family 39 - Methanoregula boonei (strain 6A8) - 11 TMS

9.B.142.4.6  Uncharacterized protein of 614 aas and 13 TMSs in a 1 + 6 + 6 TMS arrangement.
Example: UP of Desulfatibacillus alkenivorans [Proteobacteria]
Protein: B8FE08 - Uncharacterized protein - Desulfatibacillum alkenivorans (strain AK-01) - 13 TMS

9.B.142.4.7  UP of 579 aas and 9 TMSs
Example: UP of Oscillatoria nigro-viridis [Cyanobacteria]
Protein: K9VDK3 - Uncharacterized protein - Oscillatoria nigro-viridis PCC 7112 - 9 TMS

9.B.142.4.8  Uncharacterized protein of 566 aas and 9 TMSs in a 1 + 4 + 4 arrangement
Example: UP of Syntrophobacter fumaroxidans [Proteobacteria]
Protein: A0LKF9 - Uncharacterized protein - Syntrophobacter fumaroxidans (strain DSM 10017 / MPOB) - 9 TMS

9.B.142.4.9  Glycosyl transferase famiy 39; 4-amino 4-deoxy L-arabinose transferase; Pfam13231. 566 aas and 11 TMSs.
Example: Glycosyltransferase family 39 of Chthonomonas calidirosea [Armatimonadetes (Bacteria)]
Protein: S0F067 - Uncharacterized protein - Chthonomonas calidirosea (strain DSM 23976 / ICMP 18418 / T49) - 11 TMS

9.B.142.4.10  Uncharacterized glycosyl transferase family 39 of 640 aas and 11 or 12 putative TMSs.
Example: UP of Candidatus Wolfebacteria bacterium
Protein: AKM78652.1 - glycosyl transferase family protein - Candidatus Wolfebacteria bacterium GW2011_GWB1_47_1 - 9 TMS

9.B.142.4.11  Uncharacterized protein of 478 aas and 11 TMSs.
Example: UP of Candidatus Woesebacteria bacterium
Protein: OGM09352.1 - hypothetical protein A2Y68_00060 - Candidatus Woesebacteria bacterium RBG_13_46_13 - 11 TMS

9.B.142.4.12  Uncharaterized glycosyltransferase of 470 aas and 11 TMSs
Example: UP of Candidatus Beckwithbacteria bacterium
Protein: AKM79488.1 - Uncharacterized protein UY43_C0001G0771 - Candidatus Beckwithbacteria bacterium GW2011_GWC1_49_16 - 11 TMS

9.B.142.4.13  Uncharacterized glycosyltransferase of 471 aas and 11 TMSs
Example: UP of Candidatus Beckwithbacteria bacterium
Protein: AKM79409.1 - Uncharacterized protein UY43_C0001G0692 - Candidatus Beckwithbacteria bacterium GW2011_GWC1_49_16 - 11 TMS

9.B.142.4.14  Uncharacterized protein of 514 aas and 11 TMSs
Example: UP of Candidatus Roizmanbacteria bacterium (groundwater metagenome)
Protein: KKP61384.1 - hypothetical protein UR56_C0014G0017 - Candidatus Roizmanbacteria bacterium GW2011_GWC2_34_23 - 11 TMS

9.B.142.4.15  Uncharacterized glycosyltransferase of 536 aas and 15 TMSs.
Example: Glycosyltransferase of Candidatus Heimdallarchaeota archaeon LC_3 (marine sediment metagenome)
Protein: OLS22799.1 - hypothetical protein HeimC3_27420 - Candidatus Heimdallarchaeota archaeon LC_3 - 15 TMS

9.B.142.4.16  Putative glycosyltransferase of 603 aas and 11 TMSs. In the PMF2 (Alg9-like) superfamily and the glycosyltransferase-22 superfamily.
Example: Glycosyltransferase of Candidatus Heimdallarchaeota archaeon LC_3
Protein: OLS22991 - OLS22991.1 hypothetical protein HeimC3_26880 - Candidatus Heimdallarchaeota archaeon LC_3 - 11 TMS

9.B.142.5.1  Putative glycosyltransferase of the PMT_2 family
Example: Putative glycosyltransferase of Bifidobacterium animalis [Actinobacteria]
Protein: I1WBQ5 - Glycosyl transferase family protein - Bifidobacterium animalis subsp. animalis (strain ATCC 25527 / DSM 20104 / JCM 1190 / R101-8) - 11 TMS